TPP regulon
Francisella tularensis subsp. tularensis SCHU S4, RegPrecise 3

Biological process: Thiamine biosynthesis
Effector: Thiamine pyrophosphate
Regulator family: RF00059
Regulog: TPP - Francisellaceae
Regulator type: RNA regulatory element
Size: 1 genes in 1 operons
Method: comparative genomics reconstruction; positions are relative to the first gene's start codon

Regulated operons:
Operon PF04193
  Element: GAAAAGACAACAGGG... at -160 (score 61.4)
  PF04193 (FTT_1046c): Predicted thiamine transporter, Francisella-specific
